A human signalling or metabolic network element (an asterisk marks a variant)

Definition
FN1 -> (ITGA+ITGB) -> SRC -> ARHGAP35 -| RHOA

Steps
1. FN1 activates (ITGA+ITGB) ((ITGA1, ITGA2, ITGA2B, ITGA3, ITGA4, ITGA5, ITGA7, ITGA8, ITGA9, ITGA10, ITGA11, ITGAV)+(ITGB1, ITGB3, ITGB4, ITGB5, ITGB6, ITGB7, ITGB8)).
2. (ITGA+ITGB) activates SRC.
3. SRC activates ARHGAP35.
4. ARHGAP35 inhibits RHOA.

Genes
FN1; fibronectin 1 (GeneID 2335)
ITGA1; integrin subunit alpha 1 (GeneID 3672)
ITGA2; integrin subunit alpha 2 (GeneID 3673)
ITGA2B; integrin subunit alpha 2b (GeneID 3674)
ITGA3; integrin subunit alpha 3 (GeneID 3675)
ITGA4; integrin subunit alpha 4 (GeneID 3676)
ITGA5; integrin subunit alpha 5 (GeneID 3678)
ITGA7; integrin subunit alpha 7 (GeneID 3679)
ITGA8; integrin subunit alpha 8 (GeneID 8516)
ITGA9; integrin subunit alpha 9 (GeneID 3680)
ITGA10; integrin subunit alpha 10 (GeneID 8515)
ITGA11; integrin subunit alpha 11 (GeneID 22801)
ITGAV; integrin subunit alpha V (GeneID 3685)
ITGB1; integrin subunit beta 1 (GeneID 3688)
ITGB3; integrin subunit beta 3 (GeneID 3690)
ITGB4; integrin subunit beta 4 (GeneID 3691)
ITGB5; integrin subunit beta 5 (GeneID 3693)
ITGB6; integrin subunit beta 6 (GeneID 3694)
ITGB7; integrin subunit beta 7 (GeneID 3695)
ITGB8; integrin subunit beta 8 (GeneID 3696)
SRC; SRC proto-oncogene, non-receptor tyrosine kinase (GeneID 6714)
ARHGAP35; Rho GTPase activating protein 35 (GeneID 2909)
RHOA; ras homolog family member A (GeneID 387)

Name of this network: ITGA/B-RhoGAP-RhoA signaling pathway
KEGG network element N00393, Homo sapiens
Type: Reference

Network maps
Human cytomegalovirus (HCMV) (nt06167)

Pathways
Focal adhesion (hsa04510)

References
Arthur WT et al. Integrin engagement suppresses RhoA activity via a c-Src-dependent mechanism. Curr Biol 10:719-22 (2000) PMID:10873807
Arthur WT and Burridge K. RhoA inactivation by p190RhoGAP regulates cell spreading and migration by promoting membrane protrusion and polarity. Mol Biol Cell 12:2711-20 (2001) PMID:11553710
Balanis N et al. beta3 integrin-EGF receptor cross-talk activates p190RhoGAP in mouse mammary gland epithelial cells. Mol Biol Cell 22:4288-301 (2011) PMID:21937717
